Reaction: 2 H(+) (MNXM1) + 2 Cytochrome c2 (MNXM731962) + nitrous oxide (MNXM738430) = N2 (MNXM51036) + 2 Cytochrome c3 (MNXM731953) + H2O (WATER)
Mass and charge balanced.

The same reaction in each source database:
- ModelSEED: H2O + 2 Cytochrome c3+ + N2 = 2 H+ + 2 Cytochrome c2+ + Nitrous oxide

Names: nitrogen:ferricytochrome-c oxidoreductase (N2O-forming)

Source identifiers: ModelSEED rxn39362
MetaNetX MNXR182918
